3-(m-Aminophenyl)-2-(p-methoxyphenyl)acrylonitrile
KEGG compound C15039

## Properties
Formula: C16H14N2O
Exact mass: 250.1106
Mol weight: 250.2952

## Cross-references
CAS: 5462-59-9
PubChem: 17396036
ChEBI: 79559
NIKKAJI: J2.791.763A
